One subsystem of iECs_1301, a genome-scale metabolic model of Escherichia coli O157:H7 str. Sakai: 246 reactions and 24 genes (part 2 of 2).

125. 2-acyl-glycerophospho-glycerol acyltransferase (n-C18:1)
   2-Acyl-sn-glycero-3-phosphoglycerol (n-C18:1) + ATP + Octadecenoate (n-C18:1) => AMP + Phosphatidylglycerol (dioctadec-11-enoyl, n-C18:1) + Diphosphate  (cytosol)
   Genes: ECs3693
   MetaNetX MNXR94777

126. Aldose reductase (acetol)
   Acetol cytosol + H+ + NADH => (R)-Propane-1,2-diol + NAD+  (cytosol)
   Genes: ECs4874
   MetaNetX MNXR95790

127. Glycerophosphodiester phosphodiesterase (Glycerophosphocholine), EC 3.1.4.46, 3.1.4.2
   Sn-Glycero-3-phosphocholine + H2O => Choline + Glycerol 3-phosphate + H+  (cytosol)
   Genes: ECs4295
   Rhea 16061, 16063; KEGG R01030; MetaNetX MNXR100410

128. Glycerophosphodiester phosphodiesterase (Glycerophosphocholine), EC 3.1.4.46, 3.1.4.2
   Sn-Glycero-3-phosphocholine + H2O => Choline + Glycerol 3-phosphate + H+  (periplasm)
   Genes: ECs3124
   Rhea 16061, 16063; KEGG R01030; MetaNetX MNXR100410

129. Glycerophosphodiester phosphodiesterase (Glycerophosphoserine), EC 3.1.4.46
   Glycerophosphoserine + H2O => Glycerol 3-phosphate + H+ + L-Serine  (cytosol)
   Genes: ECs4295
   Rhea 29877, 29875; MetaNetX MNXR100412

130. Glycerophosphodiester phosphodiesterase (Glycerophosphoserine), EC 3.1.4.46
   Glycerophosphoserine + H2O => Glycerol 3-phosphate + H+ + L-Serine  (periplasm)
   Genes: ECs3124
   Rhea 29877, 29875; MetaNetX MNXR100412

131. Glycerophosphodiester phosphodiesterase (Glycerophosphoinositol), EC 3.1.4.44
   Sn-Glycero-3-phospho-1-inositol + H2O => Glycerol 3-phosphate + H+ + Myo-Inositol  (cytosol)
   Genes: ECs4295
   Rhea 16502, 16501; KEGG R01193; MetaNetX MNXR100414

132. Glycerophosphodiester phosphodiesterase (Glycerophosphoinositol), EC 3.1.4.44
   Sn-Glycero-3-phospho-1-inositol + H2O => Glycerol 3-phosphate + H+ + Myo-Inositol  (periplasm)
   Genes: ECs3124
   Rhea 16502, 16501; KEGG R01193; MetaNetX MNXR100414

133. Lysophospholipase L2 (2-acylglycerophosphotidate, n-C12:0), EC 3.1.1.5
   2-dodecanoyl-sn-glycerol 3-phosphate + H2O => Dodecanoate (n-C12:0) + Glycerol 3-phosphate + 2 H+  (cytosol)
   Genes: ECs4755
   MetaNetX MNXR101162

134. Lysophospholipase L2 (2-acylglycerophosphotidate, n-C14:0), EC 3.1.1.5
   2-tetradecanoyl-sn-glycerol 3-phosphate + H2O => Glycerol 3-phosphate + 2 H+ + Tetradecanoate (n-C14:0)  (cytosol)
   Genes: ECs4755
   MetaNetX MNXR101163

135. Lysophospholipase L2 (2-acylglycerophosphotidate, n-C14:1), EC 3.1.1.5
   2-tetradec-7-enoyl-sn-glycerol 3-phosphate + H2O => Glycerol 3-phosphate + 2 H+ + Tetradecenoate (n-C14:1)  (cytosol)
   Genes: ECs4755
   MetaNetX MNXR101164

136. Lysophospholipase L2 (2-acylglycerophosphotidate, n-C16:0), EC 3.1.1.5
   2-hexadecanoyl-sn-glycerol 3-phosphate + H2O => Glycerol 3-phosphate + 2 H+ + Hexadecanoate (n-C16:0)  (cytosol)
   Genes: ECs4755
   MetaNetX MNXR101165

137. Lysophospholipase L2 (2-acylglycerophosphotidate, n-C16:1)
   2-hexadec-9-enoyl-sn-glycerol 3-phosphate + H2O => Glycerol 3-phosphate + 2 H+ + Hexadecenoate (n-C16:1)  (cytosol)
   Genes: ECs4755
   MetaNetX MNXR101166

138. Lysophospholipase L2 (2-acylglycerophosphotidate, n-C18:0), EC 3.1.1.5
   2-octadecanoyl-sn-glycerol 3-phosphate + H2O => Glycerol 3-phosphate + 2 H+ + Octadecanoate (n-C18:0)  (cytosol)
   Genes: ECs4755
   MetaNetX MNXR101167

139. Lysophospholipase L2 (2-acylglycerophosphotidate, n-C18:1)
   2-octadec-11-enoyl-sn-glycerol 3-phosphate + H2O => Glycerol 3-phosphate + 2 H+ + Octadecenoate (n-C18:1)  (cytosol)
   Genes: ECs4755
   MetaNetX MNXR101168

140. Lysophospholipase L2 (2-acylglycerophosphoethanolamine, n-C12:0)
   2-Acyl-sn-glycero-3-phosphoethanolamine (n-C12:0) + H2O => Dodecanoate (n-C12:0) + Sn-Glycero-3-phosphoethanolamine + H+  (cytosol)
   Genes: ECs4755
   MetaNetX MNXR101183

141. Lysophospholipase L2 (2-acylglycerophosphoethanolamine, n-C14:0)
   2-Acyl-sn-glycero-3-phosphoethanolamine (n-C14:0) + H2O => Sn-Glycero-3-phosphoethanolamine + H+ + Tetradecanoate (n-C14:0)  (cytosol)
   Genes: ECs4755
   MetaNetX MNXR101184

142. Lysophospholipase L2 (2-acylglycerophosphoethanolamine, n-C14:1)
   2-Acyl-sn-glycero-3-phosphoethanolamine (n-C14:1) + H2O => Sn-Glycero-3-phosphoethanolamine + H+ + Tetradecenoate (n-C14:1)  (cytosol)
   Genes: ECs4755
   MetaNetX MNXR101185

143. Lysophospholipase L2 (2-acylglycerophosphoethanolamine, n-C16:0), EC 3.1.1.5
   2-Acyl-sn-glycero-3-phosphoethanolamine (n-C16:0) + H2O => Sn-Glycero-3-phosphoethanolamine + H+ + Hexadecanoate (n-C16:0)  (cytosol)
   Genes: ECs4755
   MetaNetX MNXR101186

144. Lysophospholipase L2 (2-acylglycerophosphoethanolamine, n-C16:1)
   2-Acyl-sn-glycero-3-phosphoethanolamine (n-C16:1) + H2O => Sn-Glycero-3-phosphoethanolamine + H+ + Hexadecenoate (n-C16:1)  (cytosol)
   Genes: ECs4755
   MetaNetX MNXR101187

145. Lysophospholipase L2 (2-acylglycerophosphoethanolamine, n-C18:0), EC 3.1.1.5
   2-Acyl-sn-glycero-3-phosphoethanolamine (n-C18:0) + H2O => Sn-Glycero-3-phosphoethanolamine + H+ + Octadecanoate (n-C18:0)  (cytosol)
   Genes: ECs4755
   MetaNetX MNXR101188

146. Lysophospholipase L2 (2-acylglycerophosphoethanolamine, n-C18:1)
   2-Acyl-sn-glycero-3-phosphoethanolamine (n-C18:1) + H2O => Sn-Glycero-3-phosphoethanolamine + H+ + Octadecenoate (n-C18:1)  (cytosol)
   Genes: ECs4755
   MetaNetX MNXR101189

147. Lysophospholipase L2 (2-acylglycerophosphoglycerol, n-C12:0)
   2-Acyl-sn-glycero-3-phosphoglycerol (n-C12:0) + H2O => Dodecanoate (n-C12:0) + Glycerophosphoglycerol + H+  (cytosol)
   Genes: ECs4755
   MetaNetX MNXR101190

148. Lysophospholipase L2 (2-acylglycerophosphoglycerol, n-C14:0)
   2-Acyl-sn-glycero-3-phosphoglycerol (n-C14:0) + H2O => Glycerophosphoglycerol + H+ + Tetradecanoate (n-C14:0)  (cytosol)
   Genes: ECs4755
   MetaNetX MNXR101191

149. Lysophospholipase L2 (2-acylglycerophosphoglycerol, n-C14:1)
   2-Acyl-sn-glycero-3-phosphoglycerol (n-C14:1) + H2O => Glycerophosphoglycerol + H+ + Tetradecenoate (n-C14:1)  (cytosol)
   Genes: ECs4755
   MetaNetX MNXR101192

150. Phosphatidylglycerol phosphate phosphatase (periplasm, n-C14:0), EC 3.1.3.27
   H2O + Phosphatidylglycerophosphate (didodecanoyl, n-C12:0) => Phosphatidylglycerol (didodecanoyl, n-C12:0) + Phosphate  (periplasm)
   Genes: ECs0471 or ECs1851
   MetaNetX MNXR102560

151. Cardiolipin synthase (periplasmic, n-C12:0)
   2 Phosphatidylglycerol (didodecanoyl, n-C12:0) <=> Cardiolipin (tetradodecanoyl, n-C12:0) + Glycerol  (periplasm)
   Genes: ECs0867 or ECs1749
   MetaNetX MNXR96781

152. Cardiolipin hydrolase (periplasm, n-C12:0)
   Cardiolipin (tetradodecanoyl, n-C12:0) + H2O => H+ + 1,2-didodecanoyl-sn-glycerol 3-phosphate + Phosphatidylglycerol (didodecanoyl, n-C12:0)  (periplasm)
   MetaNetX MNXR96774

153. Phosphatidate phosphatase (periplasmic, n-C12:0)
   H2O + 1,2-didodecanoyl-sn-glycerol 3-phosphate => 1,2-Diacyl-sn-glycerol (didodecanoyl, n-C12:0) + Phosphate  (periplasm)
   Genes: ECs1851
   MetaNetX MNXR102347

154. Phospholipase A1 (phosphatidate, n-C12:0) (periplasm), EC 3.1.1.32
   H2O + 1,2-didodecanoyl-sn-glycerol 3-phosphate => 2-dodecanoyl-sn-glycerol 3-phosphate + Dodecanoate (n-C12:0)  (periplasm)
   Genes: ECs4751
   MetaNetX MNXR102967

155. Phospholipase A2 (phosphatidate, n-C12:0) (periplasm), EC 3.1.1.4
   H2O + 1,2-didodecanoyl-sn-glycerol 3-phosphate => 1-dodecanoyl-sn-glycerol 3-phosphate + Dodecanoate (n-C12:0) + H+  (periplasm)
   Genes: ECs4751
   MetaNetX MNXR102989

156. Lysophospholipase L1 (2-acylglycerophosphotidate, n-C12:0) (periplasm), EC 3.1.1.5
   1-dodecanoyl-sn-glycerol 3-phosphate + H2O => Dodecanoate (n-C12:0) + Glycerol 3-phosphate + H+  (periplasm)
   Genes: ECs0558
   MetaNetX MNXR101141

157. Phospholipase A1 (phosphatidylglycerol, n-C12:0) (periplasm)
   H2O + Phosphatidylglycerol (didodecanoyl, n-C12:0) => 2-Acyl-sn-glycero-3-phosphoglycerol (n-C12:0) + Dodecanoate (n-C12:0) + H+  (periplasm)
   Genes: ECs4751
   MetaNetX MNXR102981

158. Phospholipase A2 (phosphatidylglycerol, n-C12:0) (periplasm)
   H2O + Phosphatidylglycerol (didodecanoyl, n-C12:0) => 1-Acyl-sn-glycero-3-phosphoglycerol (n-C12:0) + Dodecanoate (n-C12:0) + H+  (periplasm)
   Genes: ECs4751
   MetaNetX MNXR103003

159. Lysophospholipase L1 (2-acylglycerophosphoglycerol, n-C12:0) (periplasm)
   1-Acyl-sn-glycero-3-phosphoglycerol (n-C12:0) + H2O => Dodecanoate (n-C12:0) + Glycerophosphoglycerol + H+  (periplasm)
   Genes: ECs0558
   MetaNetX MNXR101155

160. Glycerophosphodiester phosphodiesterase (Glycerophosphoglycerol), EC 3.1.4.46
   Glycerophosphoglycerol + H2O => Glycerol 3-phosphate + Glycerol + H+  (periplasm)
   Genes: ECs3124
   MetaNetX MNXR100413

161. Cardiolipin synthase (periplasmic, n-C14:0)
   2 Phosphatidylglycerol (ditetradecanoyl, n-C14:0) <=> Cardiolipin (tetratetradecanoyl, n-C14:0) + Glycerol  (periplasm)
   Genes: ECs1749 or ECs0867
   MetaNetX MNXR96782

162. Cardiolipin hydrolase (periplasm, n-C14:0)
   Cardiolipin (tetratetradecanoyl, n-C14:0) + H2O => H+ + 1,2-ditetradecanoyl-sn-glycerol 3-phosphate + Phosphatidylglycerol (ditetradecanoyl, n-C14:0)  (periplasm)
   MetaNetX MNXR96775

163. Phosphatidate phosphatase (periplasmic, n-C14:0)
   H2O + 1,2-ditetradecanoyl-sn-glycerol 3-phosphate => 1,2-Diacyl-sn-glycerol (ditetradecanoyl, n-C14:0) + Phosphate  (periplasm)
   Genes: ECs1851
   MetaNetX MNXR102348

164. Phospholipase A1 (phosphatidate, n-C14:0) (periplasm), EC 3.1.1.32
   H2O + 1,2-ditetradecanoyl-sn-glycerol 3-phosphate => 2-tetradecanoyl-sn-glycerol 3-phosphate + Tetradecanoate (n-C14:0)  (periplasm)
   Genes: ECs4751
   MetaNetX MNXR102968

165. Phospholipase A2 (phosphatidate, n-C14:0) (periplasm), EC 3.1.1.4
   H2O + 1,2-ditetradecanoyl-sn-glycerol 3-phosphate => 1-tetradecanoyl-sn-glycerol 3-phosphate + H+ + Tetradecanoate (n-C14:0)  (periplasm)
   Genes: ECs4751
   MetaNetX MNXR102990

166. Lysophospholipase L1 (2-acylglycerophosphotidate, n-C14:0) (periplasm), EC 3.1.1.5
   1-tetradecanoyl-sn-glycerol 3-phosphate + H2O => Glycerol 3-phosphate + H+ + Tetradecanoate (n-C14:0)  (periplasm)
   Genes: ECs0558
   MetaNetX MNXR101142

167. Phospholipase A1 (phosphatidylglycerol, n-C14:0) (periplasm)
   H2O + Phosphatidylglycerol (ditetradecanoyl, n-C14:0) => 2-Acyl-sn-glycero-3-phosphoglycerol (n-C14:0) + H+ + Tetradecanoate (n-C14:0)  (periplasm)
   Genes: ECs4751
   MetaNetX MNXR102982

168. Phospholipase A2 (phosphatidylglycerol, n-C14:0) (periplasm)
   H2O + Phosphatidylglycerol (ditetradecanoyl, n-C14:0) => 1-Acyl-sn-glycero-3-phosphoglycerol (n-C14:0) + H+ + Tetradecanoate (n-C14:0)  (periplasm)
   Genes: ECs4751
   MetaNetX MNXR103004

169. Lysophospholipase L1 (2-acylglycerophosphoglycerol, n-C14:0) (periplasm)
   1-Acyl-sn-glycero-3-phosphoglycerol (n-C14:0) + H2O => Glycerophosphoglycerol + H+ + Tetradecanoate (n-C14:0)  (periplasm)
   Genes: ECs0558
   MetaNetX MNXR101156

170. Cardiolipin synthase (periplasmic, n-C14:1)
   2 Phosphatidylglycerol (ditetradec-7-enoyl, n-C14:1) <=> Cardiolipin (tetratetradec-7-enoyl, n-C14:1) + Glycerol  (periplasm)
   Genes: ECs0867 or ECs1749
   MetaNetX MNXR96783

171. Cardiolipin hydrolase (periplasm, n-C14:1)
   Cardiolipin (tetratetradec-7-enoyl, n-C14:1) + H2O => H+ + 1,2-ditetradec-7-enoyl-sn-glycerol 3-phosphate + Phosphatidylglycerol (ditetradec-7-enoyl, n-C14:1)  (periplasm)
   MetaNetX MNXR96776

172. Phosphatidate phosphatase (periplasmic, n-C14:1)
   H2O + 1,2-ditetradec-7-enoyl-sn-glycerol 3-phosphate => 1,2-Diacyl-sn-glycerol (ditetradec-7-enoyl, n-C14:1) + Phosphate  (periplasm)
   Genes: ECs1851
   MetaNetX MNXR102349

173. Phospholipase A1 (phosphatidate, n-C14:1) (periplasm), EC 3.1.1.32
   H2O + 1,2-ditetradec-7-enoyl-sn-glycerol 3-phosphate => 2-tetradec-7-enoyl-sn-glycerol 3-phosphate + Tetradecenoate (n-C14:1)  (periplasm)
   Genes: ECs4751
   MetaNetX MNXR102969

174. Phospholipase A2 (phosphatidate, n-C14:1) (periplasm), EC 3.1.1.4
   H2O + 1,2-ditetradec-7-enoyl-sn-glycerol 3-phosphate => 1-tetradec-7-enoyl-sn-glycerol 3-phosphate + H+ + Tetradecenoate (n-C14:1)  (periplasm)
   Genes: ECs4751
   MetaNetX MNXR102991

175. Lysophospholipase L1 (2-acylglycerophosphotidate, n-C14:1) (periplasm), EC 3.1.1.5
   1-tetradec-7-enoyl-sn-glycerol 3-phosphate + H2O => Glycerol 3-phosphate + H+ + Tetradecenoate (n-C14:1)  (periplasm)
   Genes: ECs0558
   MetaNetX MNXR101143

176. Phospholipase A1 (phosphatidylglycerol, n-C14:1) (periplasm)
   H2O + Phosphatidylglycerol (ditetradec-7-enoyl, n-C14:1) => 2-Acyl-sn-glycero-3-phosphoglycerol (n-C14:1) + H+ + Tetradecenoate (n-C14:1)  (periplasm)
   Genes: ECs4751
   MetaNetX MNXR102983

177. Phospholipase A2 (phosphatidylglycerol, n-C14:1) (periplasm)
   H2O + Phosphatidylglycerol (ditetradec-7-enoyl, n-C14:1) => 1-Acyl-sn-glycero-3-phosphoglycerol (n-C14:1) + H+ + Tetradecenoate (n-C14:1)  (periplasm)
   Genes: ECs4751
   MetaNetX MNXR103005

178. Lysophospholipase L1 (2-acylglycerophosphoglycerol, n-C14:1) (periplasm)
   1-Acyl-sn-glycero-3-phosphoglycerol (n-C14:1) + H2O => Glycerophosphoglycerol + H+ + Tetradecenoate (n-C14:1)  (periplasm)
   Genes: ECs0558
   MetaNetX MNXR101157

179. Cardiolipin synthase (periplasmic, n-C16:0)
   2 Phosphatidylglycerol (dihexadecanoyl, n-C16:0) <=> Cardiolipin (tetrahexadecanoyl, n-C16:0) + Glycerol  (periplasm)
   Genes: ECs0867 or ECs1749
   MetaNetX MNXR96784

180. Cardiolipin hydrolase (periplasm, n-C16:0)
   Cardiolipin (tetrahexadecanoyl, n-C16:0) + H2O => H+ + 1,2-dihexadecanoyl-sn-glycerol 3-phosphate + Phosphatidylglycerol (dihexadecanoyl, n-C16:0)  (periplasm)
   MetaNetX MNXR96777

181. Phosphatidate phosphatase (periplasmic, n-C16:0), EC 3.1.3.4
   H2O + 1,2-dihexadecanoyl-sn-glycerol 3-phosphate => 1,2-Diacyl-sn-glycerol (dihexadecanoyl, n-C16:0) + Phosphate  (periplasm)
   Genes: ECs1851
   MetaNetX MNXR102350

182. Phospholipase A1 (phosphatidate, n-C16:0) (periplasm), EC 3.1.1.32
   H2O + 1,2-dihexadecanoyl-sn-glycerol 3-phosphate => 2-hexadecanoyl-sn-glycerol 3-phosphate + Hexadecanoate (n-C16:0)  (periplasm)
   Genes: ECs4751
   MetaNetX MNXR102970

183. Phospholipase A2 (phosphatidate, n-C16:0) (periplasm), EC 3.1.1.4
   H2O + 1,2-dihexadecanoyl-sn-glycerol 3-phosphate => 1-hexadecanoyl-sn-glycerol 3-phosphate + H+ + Hexadecanoate (n-C16:0)  (periplasm)
   Genes: ECs4751
   MetaNetX MNXR102992

184. Lysophospholipase L1 (2-acylglycerophosphotidate, n-C16:0) (periplasm), EC 3.1.1.5
   1-hexadecanoyl-sn-glycerol 3-phosphate + H2O => Glycerol 3-phosphate + H+ + Hexadecanoate (n-C16:0)  (periplasm)
   Genes: ECs0558
   MetaNetX MNXR101144

185. Phospholipase A1 (phosphatidylglycerol, n-C16:0) (periplasm)
   H2O + Phosphatidylglycerol (dihexadecanoyl, n-C16:0) => 2-Acyl-sn-glycero-3-phosphoglycerol (n-C16:0) + H+ + Hexadecanoate (n-C16:0)  (periplasm)
   Genes: ECs4751
   MetaNetX MNXR102984

186. Phospholipase A2 (phosphatidylglycerol, n-C16:0) (periplasm)
   H2O + Phosphatidylglycerol (dihexadecanoyl, n-C16:0) => 1-Acyl-sn-glycero-3-phosphoglycerol (n-C16:0) + H+ + Hexadecanoate (n-C16:0)  (periplasm)
   Genes: ECs4751
   MetaNetX MNXR103006

187. Lysophospholipase L1 (2-acylglycerophosphoglycerol, n-C16:0) (periplasm)
   1-Acyl-sn-glycero-3-phosphoglycerol (n-C16:0) + H2O => Glycerophosphoglycerol + H+ + Hexadecanoate (n-C16:0)  (periplasm)
   Genes: ECs0558
   MetaNetX MNXR101158

188. Cardiolipin synthase (periplasmic, n-C16:1)
   2 Phosphatidylglycerol (dihexadec-9-enoyl, n-C16:1) <=> Cardiolipin (tetrahexadec-9-enoyl, n-C16:1) + Glycerol  (periplasm)
   Genes: ECs1749 or ECs0867
   MetaNetX MNXR96786

189. Cardiolipin hydrolase (periplasm, n-C16:1)
   Cardiolipin (tetrahexadec-9-enoyl, n-C16:1) + H2O => H+ + 1,2-dihexadec-9-enoyl-sn-glycerol 3-phosphate + Phosphatidylglycerol (dihexadec-9-enoyl, n-C16:1)  (periplasm)
   MetaNetX MNXR96778

190. Phosphatidate phosphatase (periplasmic, n-C16:1)
   H2O + 1,2-dihexadec-9-enoyl-sn-glycerol 3-phosphate => 1,2-Diacyl-sn-glycerol (dihexadec-9-enoyl, n-C16:1) + Phosphate  (periplasm)
   Genes: ECs1851
   MetaNetX MNXR102353

191. Phospholipase A1 (phosphatidate, n-C16:1) (periplasm)
   H2O + 1,2-dihexadec-9-enoyl-sn-glycerol 3-phosphate => 2-hexadec-9-enoyl-sn-glycerol 3-phosphate + Hexadecenoate (n-C16:1)  (periplasm)
   Genes: ECs4751
   MetaNetX MNXR102971

192. Phospholipase A2 (phosphatidate, n-C16:1) (periplasm)
   H2O + 1,2-dihexadec-9-enoyl-sn-glycerol 3-phosphate => 1-hexadec-9-enoyl-sn-glycerol 3-phosphate + H+ + Hexadecenoate (n-C16:1)  (periplasm)
   Genes: ECs4751
   MetaNetX MNXR102993

193. Lysophospholipase L1 (2-acylglycerophosphotidate, n-C16:1) (periplasm)
   1-hexadec-9-enoyl-sn-glycerol 3-phosphate + H2O => Glycerol 3-phosphate + H+ + Hexadecenoate (n-C16:1)  (periplasm)
   Genes: ECs0558
   MetaNetX MNXR101145

194. Phospholipase A1 (phosphatidylglycerol, n-C16:1) (periplasm)
   H2O + Phosphatidylglycerol (dihexadec-9-enoyl, n-C16:1) => 2-Acyl-sn-glycero-3-phosphoglycerol (n-C16:1) + H+ + Hexadecenoate (n-C16:1)  (periplasm)
   Genes: ECs4751
   MetaNetX MNXR102985

195. Phospholipase A2 (phosphatidylglycerol, n-C16:1) (periplasm)
   H2O + Phosphatidylglycerol (dihexadec-9-enoyl, n-C16:1) => 1-Acyl-sn-glycero-3-phosphoglycerol (n-C16:1) + H+ + Hexadecenoate (n-C16:1)  (periplasm)
   Genes: ECs4751
   MetaNetX MNXR103007

196. Lysophospholipase L1 (2-acylglycerophosphoglycerol, n-C16:1) (periplasm)
   1-Acyl-sn-glycero-3-phosphoglycerol (n-C16:1) + H2O => Glycerophosphoglycerol + H+ + Hexadecenoate (n-C16:1)  (periplasm)
   Genes: ECs0558
   MetaNetX MNXR101159

197. Cardiolipin synthase (periplasmic, n-C18:0)
   2 Phosphatidylglycerol (dioctadecanoyl, n-C18:0) <=> Cardiolipin (tetraoctadecanoyl, n-C18:0) + Glycerol  (periplasm)
   Genes: ECs0867 or ECs1749
   MetaNetX MNXR96787

198. Cardiolipin hydrolase (periplasm, n-C18:0)
   Cardiolipin (tetraoctadecanoyl, n-C18:0) + H2O => H+ + 1,2-dioctadecanoyl-sn-glycerol 3-phosphate + Phosphatidylglycerol (dioctadecanoyl, n-C18:0)  (periplasm)
   MetaNetX MNXR96779

199. Phosphatidate phosphatase (periplasmic, n-C18:0)
   H2O + 1,2-dioctadecanoyl-sn-glycerol 3-phosphate => 1,2-Diacyl-sn-glycerol (dioctadecanoyl, n-C18:0) + Phosphate  (periplasm)
   Genes: ECs1851
   MetaNetX MNXR102354

200. Phospholipase A1 (phosphatidate, n-C18:0) (periplasm), EC 3.1.1.32
   H2O + 1,2-dioctadecanoyl-sn-glycerol 3-phosphate => 2-octadecanoyl-sn-glycerol 3-phosphate + Octadecanoate (n-C18:0)  (periplasm)
   Genes: ECs4751
   MetaNetX MNXR102972

201. Phospholipase A2 (phosphatidate, n-C18:0) (periplasm), EC 3.1.1.4
   H2O + 1,2-dioctadecanoyl-sn-glycerol 3-phosphate => 1-octadecanoyl-sn-glycerol 3-phosphate + H+ + Octadecanoate (n-C18:0)  (periplasm)
   Genes: ECs4751
   MetaNetX MNXR102994

202. Lysophospholipase L1 (2-acylglycerophosphotidate, n-C18:0) (periplasm), EC 3.1.1.5
   1-octadecanoyl-sn-glycerol 3-phosphate + H2O => Glycerol 3-phosphate + H+ + Octadecanoate (n-C18:0)  (periplasm)
   Genes: ECs0558
   MetaNetX MNXR101146

203. Phospholipase A1 (phosphatidylglycerol, n-C18:0) (periplasm)
   H2O + Phosphatidylglycerol (dioctadecanoyl, n-C18:0) => 2-Acyl-sn-glycero-3-phosphoglycerol (n-C18:0) + H+ + Octadecanoate (n-C18:0)  (periplasm)
   Genes: ECs4751
   MetaNetX MNXR102986

204. Phospholipase A2 (phosphatidylglycerol, n-C18:0) (periplasm)
   H2O + Phosphatidylglycerol (dioctadecanoyl, n-C18:0) => 1-Acyl-sn-glycero-3-phosphoglycerol (n-C18:0) + H+ + Octadecanoate (n-C18:0)  (periplasm)
   Genes: ECs4751
   MetaNetX MNXR103008

205. Lysophospholipase L1 (2-acylglycerophosphoglycerol, n-C18:0) (periplasm)
   1-Acyl-sn-glycero-3-phosphoglycerol (n-C18:0) + H2O => Glycerophosphoglycerol + H+ + Octadecanoate (n-C18:0)  (periplasm)
   Genes: ECs0558
   MetaNetX MNXR101160

206. Cardiolipin synthase (periplasmic, n-C18:1)
   2 Phosphatidylglycerol (dioctadec-11-enoyl, n-C18:1) <=> Cardiolipin (tetraoctadec-11-enoyl, n-C18:1) + Glycerol  (periplasm)
   Genes: ECs0867 or ECs1749
   MetaNetX MNXR96788

207. Cardiolipin hydrolase (periplasm, n-C18:1)
   Cardiolipin (tetraoctadec-11-enoyl, n-C18:1) + H2O => H+ + 1,2-dioctadec-11-enoyl-sn-glycerol 3-phosphate + Phosphatidylglycerol (dioctadec-11-enoyl, n-C18:1)  (periplasm)
   MetaNetX MNXR96780

208. Phosphatidate phosphatase (periplasmic, n-C18:1)
   H2O + 1,2-dioctadec-11-enoyl-sn-glycerol 3-phosphate => 1,2-Diacyl-sn-glycerol (dioctadec-11-enoyl, n-C18:1) + Phosphate  (periplasm)
   Genes: ECs1851
   MetaNetX MNXR102356

209. Phospholipase A1 (phosphatidate, n-C18:1) (periplasm)
   H2O + 1,2-dioctadec-11-enoyl-sn-glycerol 3-phosphate => 2-octadec-11-enoyl-sn-glycerol 3-phosphate + Octadecenoate (n-C18:1)  (periplasm)
   Genes: ECs4751
   MetaNetX MNXR102973

210. Phospholipase A2 (phosphatidate, n-C18:1) (periplasm)
   H2O + 1,2-dioctadec-11-enoyl-sn-glycerol 3-phosphate => 1-octadec-11-enoyl-sn-glycerol 3-phosphate + H+ + Octadecenoate (n-C18:1)  (periplasm)
   Genes: ECs4751
   MetaNetX MNXR102995

211. Lysophospholipase L1 (2-acylglycerophosphotidate, n-C18:1) (periplasm)
   1-octadec-11-enoyl-sn-glycerol 3-phosphate + H2O => Glycerol 3-phosphate + H+ + Octadecenoate (n-C18:1)  (periplasm)
   Genes: ECs0558
   MetaNetX MNXR101147

212. Phospholipase A1 (phosphatidylglycerol, n-C18:1) (periplasm)
   H2O + Phosphatidylglycerol (dioctadec-11-enoyl, n-C18:1) => 2-Acyl-sn-glycero-3-phosphoglycerol (n-C18:1) + H+ + Octadecenoate (n-C18:1)  (periplasm)
   Genes: ECs4751
   MetaNetX MNXR102987

213. Phospholipase A2 (phosphatidylglycerol, n-C18:1) (periplasm)
   H2O + Phosphatidylglycerol (dioctadec-11-enoyl, n-C18:1) => 1-Acyl-sn-glycero-3-phosphoglycerol (n-C18:1) + H+ + Octadecenoate (n-C18:1)  (periplasm)
   Genes: ECs4751
   MetaNetX MNXR103009

214. Lysophospholipase L1 (2-acylglycerophosphoglycerol, n-C18:1) (periplasm)
   1-Acyl-sn-glycero-3-phosphoglycerol (n-C18:1) + H2O => Glycerophosphoglycerol + H+ + Octadecenoate (n-C18:1)  (periplasm)
   Genes: ECs0558
   MetaNetX MNXR101161

215. Phosphatidylglycerol phosphate phosphatase (periplasm, n-C14:0)
   H2O + Phosphatidylglycerophosphate (ditetradecanoyl, n-C14:0) => Phosphatidylglycerol (ditetradecanoyl, n-C14:0) + Phosphate  (periplasm)
   Genes: ECs0471 or ECs1851
   MetaNetX MNXR102561

216. Phosphatidylglycerol phosphate phosphatase (periplasm, n-C14:1)
   H2O + Phosphatidylglycerophosphate (ditetradec-7-enoyl, n-C14:1) => Phosphatidylglycerol (ditetradec-7-enoyl, n-C14:1) + Phosphate  (periplasm)
   Genes: ECs0471 or ECs1851
   MetaNetX MNXR102562

217. Phosphatidylglycerol phosphate phosphatase (periplasm, n-C16:0), EC 3.1.3.27
   H2O + Phosphatidylglycerophosphate (dihexadecanoyl, n-C16:0) => Phosphatidylglycerol (dihexadecanoyl, n-C16:0) + Phosphate  (periplasm)
   Genes: ECs0471 or ECs1851
   MetaNetX MNXR102563

218. Lysophospholipase L2 (2-acylglycerophosphoglycerol, n-C16:0)
   2-Acyl-sn-glycero-3-phosphoglycerol (n-C16:0) + H2O => Glycerophosphoglycerol + H+ + Hexadecanoate (n-C16:0)  (cytosol)
   Genes: ECs4755
   MetaNetX MNXR101193

219. Phosphatidylglycerol phosphate phosphatase (periplasm, n-C16:1), EC 3.1.3.27
   H2O + Phosphatidylglycerophosphate (dihexadec-9-enoyl, n-C16:1) => Phosphatidylglycerol (dihexadec-9-enoyl, n-C16:1) + Phosphate  (periplasm)
   Genes: ECs0471 or ECs1851
   MetaNetX MNXR102565

220. Phosphatidylglycerol phosphate phosphatase (periplasm, n-C18:0), EC 3.1.3.27
   H2O + Phosphatidylglycerophosphate (dioctadecanoyl, n-C18:0) => Phosphatidylglycerol (dioctadecanoyl, n-C18:0) + Phosphate  (periplasm)
   Genes: ECs0471 or ECs1851
   MetaNetX MNXR102566

221. Lysophospholipase L2 (2-acylglycerophosphoglycerol, n-C16:1)
   2-Acyl-sn-glycero-3-phosphoglycerol (n-C16:1) + H2O => Glycerophosphoglycerol + H+ + Hexadecenoate (n-C16:1)  (cytosol)
   Genes: ECs4755
   MetaNetX MNXR101194

222. Phosphatidylglycerol phosphate phosphatase (periplasm, n-C18:1), EC 3.1.3.27
   H2O + Phosphatidylglycerophosphate (dioctadec-11-enoyl, n-C18:1) => Phosphatidylglycerol (dioctadec-11-enoyl, n-C18:1) + Phosphate  (periplasm)
   Genes: ECs0471 or ECs1851
   MetaNetX MNXR102567

223. Lysophospholipase L2 (2-acylglycerophosphoglycerol, n-C18:0)
   2-Acyl-sn-glycero-3-phosphoglycerol (n-C18:0) + H2O => Glycerophosphoglycerol + H+ + Octadecanoate (n-C18:0)  (cytosol)
   Genes: ECs4755
   MetaNetX MNXR101195

224. Lysophospholipase L2 (2-acylglycerophosphoglycerol, n-C18:1)
   2-Acyl-sn-glycero-3-phosphoglycerol (n-C18:1) + H2O => Glycerophosphoglycerol + H+ + Octadecenoate (n-C18:1)  (cytosol)
   Genes: ECs4755
   MetaNetX MNXR101196

225. Phospholipase A1 (phosphatidylethanolamine, n-C12:0) (periplasm)
   H2O + Phosphatidylethanolamine (didodecanoyl, n-C12:0) => 2-Acyl-sn-glycero-3-phosphoethanolamine (n-C12:0) + Dodecanoate (n-C12:0) + H+  (periplasm)
   Genes: ECs4751
   MetaNetX MNXR102974

226. Phospholipase A1 (phosphatidylethanolamine, n-C14:0) (periplasm)
   H2O + Phosphatidylethanolamine (ditetradecanoyl, n-C14:0) => 2-Acyl-sn-glycero-3-phosphoethanolamine (n-C14:0) + H+ + Tetradecanoate (n-C14:0)  (periplasm)
   Genes: ECs4751
   MetaNetX MNXR102975

227. Phospholipase A1 (phosphatidylethanolamine, n-C14:1) (periplasm)
   H2O + Phosphatidylethanolamine (ditetradec-7-enoyl, n-C14:1) => 2-Acyl-sn-glycero-3-phosphoethanolamine (n-C14:1) + H+ + Tetradecenoate (n-C14:1)  (periplasm)
   Genes: ECs4751
   MetaNetX MNXR102976

228. Phospholipase A1 (phosphatidylethanolamine, n-C16:0) (periplasm), EC 3.1.1.32
   H2O + Phosphatidylethanolamine (dihexadecanoyl, n-C16:0) => 2-Acyl-sn-glycero-3-phosphoethanolamine (n-C16:0) + H+ + Hexadecanoate (n-C16:0)  (periplasm)
   Genes: ECs4751
   MetaNetX MNXR102977

229. Phospholipase A1 (phosphatidylethanolamine, n-C16:1) (periplasm)
   H2O + Phosphatidylethanolamine (dihexadec-9enoyl, n-C16:1) => 2-Acyl-sn-glycero-3-phosphoethanolamine (n-C16:1) + H+ + Hexadecenoate (n-C16:1)  (periplasm)
   Genes: ECs4751
   MetaNetX MNXR102978

230. Phospholipase A1 (phosphatidylethanolamine, n-C18:0) (periplasm), EC 3.1.1.32
   H2O + Phosphatidylethanolamine (dioctadecanoyl, n-C18:0) => 2-Acyl-sn-glycero-3-phosphoethanolamine (n-C18:0) + H+ + Octadecanoate (n-C18:0)  (periplasm)
   Genes: ECs4751
   MetaNetX MNXR102979

231. Phospholipase A1 (phosphatidylethanolamine, n-C18:1) (periplasm)
   H2O + Phosphatidylethanolamine (dioctadec-11-enoyl, n-C18:1) => 2-Acyl-sn-glycero-3-phosphoethanolamine (n-C18:1) + H+ + Octadecenoate (n-C18:1)  (periplasm)
   Genes: ECs4751
   MetaNetX MNXR102980

232. Phospholipase A2 (phosphatidylethanolamine, n-C12:0) (periplasm)
   H2O + Phosphatidylethanolamine (didodecanoyl, n-C12:0) => 1-Acyl-sn-glycero-3-phosphoethanolamine (n-C12:0) + Dodecanoate (n-C12:0) + H+  (periplasm)
   Genes: ECs4751
   MetaNetX MNXR102996

233. Lysophospholipase L1 (2-acylglycerophosphoethanolamine, n-C12:0) (periplasm)
   1-Acyl-sn-glycero-3-phosphoethanolamine (n-C12:0) + H2O => Dodecanoate (n-C12:0) + Sn-Glycero-3-phosphoethanolamine + H+  (periplasm)
   Genes: ECs0558
   MetaNetX MNXR101148

234. Glycerophosphodiester phosphodiesterase (Glycerophosphoethanolamine), EC 3.1.4.46, 3.1.4.2
   Sn-Glycero-3-phosphoethanolamine + H2O => Ethanolamine + Glycerol 3-phosphate + H+  (periplasm)
   Genes: ECs3124
   Rhea 29320, 29322; KEGG R01470; MetaNetX MNXR100411

235. Phospholipase A2 (phosphatidylethanolamine, n-C14:0) (periplasm)
   H2O + Phosphatidylethanolamine (ditetradecanoyl, n-C14:0) => 1-Acyl-sn-glycero-3-phosphoethanolamine (n-C14:0) + H+ + Tetradecanoate (n-C14:0)  (periplasm)
   Genes: ECs4751
   MetaNetX MNXR102997

236. Lysophospholipase L1 (2-acylglycerophosphoethanolamine, n-C14:0) (periplasm)
   1-Acyl-sn-glycero-3-phosphoethanolamine (n-C14:0) + H2O => Sn-Glycero-3-phosphoethanolamine + H+ + Tetradecanoate (n-C14:0)  (periplasm)
   Genes: ECs0558
   MetaNetX MNXR101149

237. Phospholipase A2 (phosphatidylethanolamine, n-C14:1) (periplasm)
   H2O + Phosphatidylethanolamine (ditetradec-7-enoyl, n-C14:1) => 1-Acyl-sn-glycero-3-phosphoethanolamine (n-C14:1) + H+ + Tetradecenoate (n-C14:1)  (periplasm)
   Genes: ECs4751
   MetaNetX MNXR102998

238. Lysophospholipase L1 (2-acylglycerophosphoethanolamine, n-C14:1) (periplasm)
   1-Acyl-sn-glycero-3-phosphoethanolamine (n-C14:1) + H2O => Sn-Glycero-3-phosphoethanolamine + H+ + Tetradecenoate (n-C14:1)  (periplasm)
   Genes: ECs0558
   MetaNetX MNXR101150

239. Phospholipase A2 (phosphatidylethanolamine, n-C16:0) (periplasm)
   H2O + Phosphatidylethanolamine (dihexadecanoyl, n-C16:0) => 1-Acyl-sn-glycero-3-phosphoethanolamine (n-C16:0) + H+ + Hexadecanoate (n-C16:0)  (periplasm)
   Genes: ECs4751
   MetaNetX MNXR102999

240. Lysophospholipase L1 (2-acylglycerophosphoethanolamine, n-C16:0) (periplasm)
   1-Acyl-sn-glycero-3-phosphoethanolamine (n-C16:0) + H2O => Sn-Glycero-3-phosphoethanolamine + H+ + Hexadecanoate (n-C16:0)  (periplasm)
   Genes: ECs0558
   Rhea 40891, 40893; MetaNetX MNXR101151

241. Phospholipase A2 (phosphatidylethanolamine, n-C16:1) (periplasm)
   H2O + Phosphatidylethanolamine (dihexadec-9enoyl, n-C16:1) => 1-Acyl-sn-glycero-3-phosphoethanolamine (n-C16:1) + H+ + Hexadecenoate (n-C16:1)  (periplasm)
   Genes: ECs4751
   MetaNetX MNXR103000

242. Lysophospholipase L1 (2-acylglycerophosphoethanolamine, n-C16:1) (periplasm)
   1-Acyl-sn-glycero-3-phosphoethanolamine (n-C16:1) + H2O => Sn-Glycero-3-phosphoethanolamine + H+ + Hexadecenoate (n-C16:1)  (periplasm)
   Genes: ECs0558
   MetaNetX MNXR101152

243. Phospholipase A2 (phosphatidylethanolamine, n-C18:0) (periplasm)
   H2O + Phosphatidylethanolamine (dioctadecanoyl, n-C18:0) => 1-Acyl-sn-glycero-3-phosphoethanolamine (n-C18:0) + H+ + Octadecanoate (n-C18:0)  (periplasm)
   Genes: ECs4751
   MetaNetX MNXR143296

244. Lysophospholipase L1 (2-acylglycerophosphoethanolamine, n-C18:0) (periplasm)
   1-Acyl-sn-glycero-3-phosphoethanolamine (n-C18:0) + H2O => Sn-Glycero-3-phosphoethanolamine + H+ + Octadecanoate (n-C18:0)  (periplasm)
   Genes: ECs0558
   MetaNetX MNXR143196

245. Phospholipase A2 (phosphatidylethanolamine, n-C18:1) (periplasm)
   H2O + Phosphatidylethanolamine (dioctadec-11-enoyl, n-C18:1) => 1-Acyl-sn-glycero-3-phosphoethanolamine (n-C18:1) + H+ + Octadecenoate (n-C18:1)  (periplasm)
   Genes: ECs4751
   MetaNetX MNXR103002

246. Lysophospholipase L1 (2-acylglycerophosphoethanolamine, n-C18:1) (periplasm)
   1-Acyl-sn-glycero-3-phosphoethanolamine (n-C18:1) + H2O => Sn-Glycero-3-phosphoethanolamine + H+ + Octadecenoate (n-C18:1)  (periplasm)
   Genes: ECs0558
   MetaNetX MNXR101154

Subsystem: Glycerophospholipid Metabolism